Caption: Pressure overload inhibits VCP in cardiomyocytes, reduces VCP's activation of mTORC2 signaling pathway and its inhibitory effect on mTORC1 signaling pathway, and ultimately leads to increased protein synthesis and cell apoptosis; However, overexpression of VCP can effectively restored the activation of mTORC2 signaling pathway and inhibited mTORC1 signaling pathway, and resisting myocardial hypertrophy caused by pressure overload.
Paper: Emerging role of VCP/p97 in cardiovascular diseases: novel insights and therapeutic opportunities. Hongyang Shu, et al. Biochem Soc Trans. 2021 Feb 26;49(1):485-494. PMC7925001, F2
Pathway figure: VCP's effects on pressure overload induced cardiac hypertrophy
